Reaction: hydrogen sulfide [side 1] + 3 methylmenaquinone 7 [side 2] + 3 H2O [side 1] = 3 methymenaquinol 7 [side 2] + sulfite [side 1]
Not balanced or not checked. Transport between compartments.
Compounds:
- hydrogen sulfide (MNXM1366460; chebi:29919), HS, charge -1, SMILES [H][S-]
- methylmenaquinone 7 (MNXM1755; seedM:cpd17027)
- H2O (WATER; mnx:WATER), H2O, charge 0, SMILES [H]O[H]
- methymenaquinol 7 (MNXM1843; seedM:cpd17026)
- sulfite (MNXM726339; chebi:17359), O3S, charge -2, SMILES O=S([O-])[O-]

The same reaction in each source database:
- ModelSEED: Sulfite [inside] + 3 methymenaquinol 7 [outside] = 3 H2O [inside] + H2S [inside] + 3 methylmenaquinone 7 [outside]

Names: Sulfite Reductase (methylmenaquinone); SO3R3

Source identifiers: ModelSEED rxn13746
MetaNetX MNXR137693
